# HOXD9 (homeobox D9)

Organism: Homo sapiens
Source: TRRUST v2
Content: regulatory links found by sentence-based text mining and checked by hand

Activated targets (1):
- HOXD9 (homeobox D9): PMID 7926763
